Pathway figure: Network of the interactions of the miRNAs and their target genes (experimental observed or highly predicted)
Paper: MicroRNA/mRNA profiling and regulatory network of intracranial aneurysm. Yugang Jiang, et al. BMC Med Genomics. 2013;6:36-36. PMC3849943, F2
Candidate Homo sapiens genes, from OCR of the figure and alias matching: COL4A1, PLAU, TNFAIP3, TRIB1, IL18, PTGS2, IL2RA, PTPRJ, LPAR2, ITGAL, ULBP2, TIGIT, PDGFB, ST8SIA1, FOS, SERPINE1, SOCS3, DPP4, F11R, TNFRSF9, TLR4, CDH2, MYC, CSF1, TNFSF13, NRP1, CD28, SCARB1, PNP, PLXND1, FN1, CD40, ANPEP, TNFSF15, PIM1, TGFBR1, TNFRSF10B, LRP1, KLRC4-KLRK1, KLRK1, CCL2, PTPRO, DAB2, MMP14, SCG2, BCL2L1, FTL
Candidate Mus musculus genes, from OCR of the figure and alias matching: Col4a1, Plau, Tnfaip3, Trib1, Il18, Ptgs2, Il2ra, Ptprj, Lpar2, Itgal, Tigit, Pdgfb, St8sia1, Fos, Serpine1, Socs3, Dpp4, F11r, Tnfrsf9, Tlr4, Cdh2, Myc, Csf1, Tnfsf13, Nrp1, Cd28, Scarb1, Pnp, Plxnd1, Fn1, Cd40, Anpep, Tnfsf15, Pim1, Tgfbr1, Tnfrsf10b, Lrp1, Klrk1, Ccl2, Ptpro, Dab2, Mmp14, Scg2, Bcl2l1

Caption: A network of the interactions of the miRNAs and their target genes (experimental observed or highly predicted). Ingenuity Pathway Analysis® tool was used to generate miRNA–mRNA interactions of miR-1, miR-133, miR-140-3p, miR-143-3p, miR-145-5p and, miR-23a-3p, miR-28-3p, miR-28-5p, miR-29b-3p and their targets in all selected functions. Red and green color represents the molecules to be upregulated and down-regulated respectively.
